RPL7P26 (Homo sapiens): relations recorded in Comparative Toxicogenomics Database
This database curates links between chemicals and genes. Its gene-to-gene pairs are inferred by rule, often only because both genes are linked to the same chemical, so the cited papers may not show a direct effect.

RPL7P26 has its expression controlled by TP73.
RPL7P26 is affected by sirolimus [PMID 21245298].